One subsystem of Published model iMA945, a genome-scale metabolic model of an organism that the file does not name: 15 reactions.
The model file names no subsystems; reactions are grouped by the subsystem or pathway that their identifiers have in BiGG, VMH, KEGG or MetaCyc, so a group may be only a fragment of its pathway.

1. acetolactate synthase, EC 2.2.1.6
   h + 2 pyr -> alac-S + co2  (cytoplasm)

2. ketol-acid reductoisomerase (2,3-dihydroxy-3-methylbutanoate), EC 1.1.1.383, 1.1.1.86
   23dhmb + nadp <-> alac-S + h + nadph  (cytoplasm)

3. dihydroxy-acid dehydratase (2,3-dihydroxy-3-methylbutanoate), EC 4.2.1.9
   23dhmb -> 3mob + h2o  (cytoplasm)

4. 2-isopropylmalate synthase, EC 2.3.3.13
   3mob + accoa + h2o -> 3c3hmp + coa + h  (cytoplasm)

5. 2-isopropylmalate hydratase, EC 4.2.1.33
   2ippm + h2o <-> 3c3hmp  (cytoplasm)

6. valine transaminase, EC 2.6.1.42, 2.6.1.6
   akg + val-L <-> 3mob + glu-L  (cytoplasm)

7. isoleucine transaminase, EC 2.6.1.42
   akg + ile-L <-> 3mop + glu-L  (cytoplasm)

8. leucine transaminase (irreversible), EC 2.6.1.42, 2.6.1.6, 2.6.1.67
   4mop + glu-L -> akg + leu-L  (cytoplasm)

9. 3-isopropylmalate dehydrogenase, EC 1.1.1.85
   3c2hmp + nad -> 3c4mop + h + nadh  (cytoplasm)

10. 2-Oxo-4-methyl-3-carboxypentanoate decarboxylation, EC 1.1.1.85
   3c4mop + h -> 4mop + co2  (cytoplasm)

11. 3-isopropylmalate dehydratase, EC 4.2.1.33
   3c2hmp <-> 2ippm + h2o  (cytoplasm)

12. L-threonine deaminase, EC 4.3.1.19
   thr-L -> 2obut + nh4  (cytoplasm)

13. 2-aceto-2-hydroxybutanoate synthase, EC 2.2.1.6
   2obut + h + pyr -> 2ahbut + co2  (cytoplasm)

14. ketol-acid reductoisomerase (2-Acetolactate), EC 1.1.1.86
   2ahbut + h + nadph <-> 23dhmp + nadp  (cytoplasm)

15. Dihydroxy-acid dehydratase (2,3-dihydroxy-3-methylpentanoate), EC 4.2.1.9
   23dhmp -> 3mop + h2o  (cytoplasm)

Subsystem: Valine, leucine, and isoleucine metabolism